14 reactions in ModelSEED biochemistry, ordered through shared intermediates.

1. D-3-Hydroxydodecanoyl-[acp] <=> H2O + (2E)-Dodecenoyl-[acp]
  (3R)-3-Hydroxybutanoyl-[acyl-carrier-protein] hydro-lyase, rxn05331; EC 2.3.1.85, 2.3.1.86, 4.2.1.58, 4.2.1.59, 4.2.1.60, 4.2.1.61
2. (2E)-Dodecenoyl-[acp] <=> 2 H+ + 3Z-dodec-3-enoyl-ACPs
  unnamed reaction, rxn43344
3. 9 H+ + Malonyl-acyl-carrierprotein- + 3Z-dodec-3-enoyl-ACPs <=> CO2 + ACP + 5Z-3-oxo-tetradec-5-enoyl-ACPs
  unnamed reaction, rxn44589
4. NAD + Oleoyl-ACPs <=> NADH + 3 H+ + 2E-9Z-octadeca-2-9-dienoyl-ACPs
  unnamed reaction, rxn40498; EC 1.3.1.9
5. Malonyl-acyl-carrierprotein- + 7Z-hexadec-7-enoyl-ACPs <=> CO2 + H+ + ACP + 9Z-3-oxo-octadec-9-enoyl-ACPs
  unnamed reaction, rxn41764
6. NADP + 3R-7Z-3-hydroxy-hexadec-7-enoyl-ACPs <=> NADPH + H+ + 7Z-3-oxo-hexadec-7-enoyl-ACPs
  unnamed reaction, rxn42301
7. 3R-5Z-3-hydroxy-tetradec-5-enoyl-ACPs <=> H2O + 2E-5Z-tetradeca-2-5-dienoyl-ACPs
  unnamed reaction, rxn44044
8. NADP + 3R-9Z-3-hydroxy-octadec-9-enoyl-ACPs <=> NADPH + 9Z-3-oxo-octadec-9-enoyl-ACPs
  unnamed reaction, rxn44324
9. 3R-7Z-3-hydroxy-hexadec-7-enoyl-ACPs <=> H2O + 2E-7Z-hexadeca-2-7-dienoyl-ACPs
  unnamed reaction, rxn45433
10. NAD + 5Z-tetradec-5-enoyl-ACPs <=> NADH + H+ + 2E-5Z-tetradeca-2-5-dienoyl-ACPs
  unnamed reaction, rxn45997
11. 3R-9Z-3-hydroxy-octadec-9-enoyl-ACPs <=> H2O + 2E-9Z-octadeca-2-9-dienoyl-ACPs
  unnamed reaction, rxn46825
12. NADP + 2 H+ + 3R-5Z-3-hydroxy-tetradec-5-enoyl-ACPs <=> NADPH + 5Z-3-oxo-tetradec-5-enoyl-ACPs
  unnamed reaction, rxn46955
13. NAD + 7Z-hexadec-7-enoyl-ACPs <=> NADH + H+ + 2E-7Z-hexadeca-2-7-dienoyl-ACPs
  unnamed reaction, rxn47633
14. Malonyl-acyl-carrierprotein- + 5Z-tetradec-5-enoyl-ACPs <=> CO2 + 5 H+ + ACP + 7Z-3-oxo-hexadec-7-enoyl-ACPs
  unnamed reaction, rxn48123

The MetaCyc pathway above is oleate biosynthesis IV (anaerobic).
Classes: Oleate Biosynthesis; Unsaturated Fatty Acid Biosynthesis; Fatty Acid Biosynthesis; Fatty Acid and Lipid Biosynthesis